Transforming growth factor beta-3 proprotein (gene TGFB3, UniProt P10600, HMDBP14474)

Organism: Homo sapiens
Specific function: Transforming growth factor beta-3 proprotein: Precursor of the Latency-associated peptide (LAP) and Transforming growth factor beta-3 (TGF-beta-3) chains, which constitute the regulatory and active subunit of TGF-beta-3, respectively.Required to maintain the Transforming growth factor beta-3 (TGF-beta-3) chain in a latent state during storage in extracellular matrix (By similarity). Associates non-covalently with TGF-beta-3 and regulates its activation via interaction with 'milieu molecules', such as LTBP1 and LRRC32/GARP, that control activation of TGF-beta-3 (By similarity). Interaction with integrins results in distortion of the Latency-associated peptide chain and subsequent release of the active TGF-beta-3 (By similarity).Transforming growth factor beta-3: Multifunctional protein that regulates embryogenesis and cell differentiation and is required in various processes such as secondary palate development (By similarity). Activation into mature form follows different steps: following cleavage of the proprotein in the Golgi apparatus, Latency-associated peptide (LAP) and Transforming growth factor beta-3 (TGF-beta-3) chains remain non-covalently linked rendering TGF-beta-3 inactive during storage in extracellular matrix (By similarity). At the same time, LAP chain interacts with 'milieu molecules', such as LTBP1 and LRRC32/GARP that control activation of TGF-beta-3 and maintain it in a latent state during storage in extracellular milieus (By similarity). TGF-beta-3 is released from LAP by integrins: integrin-binding results in distortion of the LAP chain and subsequent release of the active TGF-beta-3 (By similarity). Once activated following release of LAP, TGF-beta-3 acts by binding to TGF-beta receptors (TGFBR1 and TGFBR2), which transduce signal (By similarity).
Domains: TGF_beta (PF00019), TGFb_propeptide (PF00688)

Pathways
AGE-RAGE signaling pathway in diabetic complications (map04933); Amoebiasis (map05146); Cell cycle (map04110); Cellular senescence (map04218); Chagas disease (map05142); Chronic myeloid leukemia (map05220); Colorectal cancer (map05210); Cytokine-cytokine receptor interaction (map04060); Diabetic cardiomyopathy (map05415); Dilated cardiomyopathy (map05414); FoxO signaling pathway (map04068); Gastric cancer (map05226); Hepatitis B (map05161); Hepatocellular carcinoma (map05225); Hippo signaling pathway (map04390); Human T-cell leukemia virus 1 infection (map05166); Hypertrophic cardiomyopathy (map05410); Inflammatory bowel disease (map05321); Leishmaniasis (map05140); Malaria (map05144); MAPK signaling pathway (map04010); Pancreatic cancer (map05212); Renal cell carcinoma (map05211); Rheumatoid arthritis (map05323); TGF-beta signaling pathway (map04350); Toxoplasmosis (map05145); Tuberculosis (map05152)

Associated metabolites
TGF-beta

Gene Ontology
Biological process: regulation of cell proliferation; positive regulation of cell proliferation; positive regulation of protein secretion; aging; lung alveolus development; response to hypoxia; positive regulation of apoptotic process; negative regulation of cell proliferation; platelet degranulation; in utero embryonic development; positive regulation of transcription, DNA-dependent; response to estrogen stimulus; face morphogenesis; mammary gland development; positive regulation of cell division; female pregnancy; response to progesterone stimulus; positive regulation of transcription from RNA polymerase II promoter; negative regulation of transforming growth factor beta receptor signaling pathway; activation of MAPK activity; digestive tract development; negative regulation of neuron apoptotic process; inner ear development; transforming growth factor beta receptor signaling pathway; positive regulation of collagen biosynthetic process; wound healing; positive regulation of bone mineralization; embryonic neurocranium morphogenesis; positive regulation of stress fiber assembly; BMP signaling pathway; negative regulation of vascular associated smooth muscle cell proliferation; cell-cell junction organization; positive regulation of epithelial to mesenchymal transition; SMAD protein signal transduction; salivary gland morphogenesis; ossification involved in bone remodeling; positive regulation of pathway-restricted SMAD protein phosphorylation; positive regulation of filopodium assembly; positive regulation of SMAD protein signal transduction; secondary palate development; detection of hypoxia; negative regulation of macrophage cytokine production; frontal suture morphogenesis; odontogenesis; positive regulation of tight junction disassembly; response to laminar fluid shear stress; uterine wall breakdown
Cellular component: plasma membrane; nucleus; extracellular space; cell surface; extracellular region; neuronal cell body; intracellular membrane-bounded organelle; platelet alpha granule lumen; T-tubule; collagen-containing extracellular matrix
Molecular function: identical protein binding; growth factor activity; transforming growth factor beta binding; cytokine activity; protein-containing complex binding; type I transforming growth factor beta receptor binding; type II transforming growth factor beta receptor binding; type III transforming growth factor beta receptor binding

References
PMID 15489334, PMID 12508121, PMID 17827158, PMID 3164476, PMID 3208746, PMID 1875922, PMID 15639475, PMID 26797129, PMID 23824657